# C1y-C8y:*-*:C1b+C5x+N1x-C1b+C8y+N5y; C1y-C8y:*-*:C1b+C5x+N1x-C1b+C8y+N5y; C5x-C8y:*-*:C1y+N1x+O5x-C8y+N5y+O1a; C5x-C8y:*-*:C1y+N1x+O5x-C8y+N5y+O1a; N1x-N5y:*-O3a:C1y+C5x-C8y+C8y; N1x-N5y:*-O3a:C1y+C5x-C8y+C8y
KEGG reaction class RC03114 (atom-type changes at the reaction centre, the different atoms and the matched atoms)

## Substrate-product pairs
Cyclo(L-leucyl-L-leucyl) / Pulcherriminic acid

## Reactions
Cyclo(L-leucyl-L-leucyl) + 6 Reduced ferredoxin + 3 Oxygen <=> Pulcherriminic acid + 6 Oxidized ferredoxin + 4 H2O (R10322)
